Meiotic synapsis

Organism: Homo sapiens
Source: Reactome R-HSA-1221632

Meiotic synapsis is the stable physical pairing of homologous chromosomes that begins in leptonema of prophase I and lasts until anaphase of prophase I. First, short segments of axial elements form along chromosomes. Telomeres then cluster at a region of the inner nuclear membrane and axial elements extend and fuse along the length of the chromosomes. Subsequent to the initiation of recombination transverse filaments of SYCP1 link axial/lateral elements to a central element containing SYCE1 and SYCE2, thus forming the synaptonemal complex (reviewed in Yang and Wang 2009).
Unsynapsed regions are silenced during pachynema by recruitment of BRCA1 and ATR, which phosphorylates histone H2AX (reviewed in Inagaki et al. 2010).
References, PMID: 20364103, 18948708

Parent pathway: Meiosis

Steps in order:

Step 1. Formation of axial/lateral elements of Synaptonemal Complex
Inputs: SYCP2 + SYCP3 + Meiotic Cohesin complex
Outputs: Axial-Lateral Element of Synaptonemal Complex
Location: nucleoplasm
Axial elements begin assembling as short linear segments along the long axis of the chromosome in leptotene phase. Eventually the short segments will fuse to form the complete axial element along the entire length of the chromosome. After synapsis the axial elements are also known as lateral elements of the synaptonemal complex. Within axial elements the sister chromatids are bound together by meiotic cohesin (Prieto et al. 2004, Garcia-Cruz et al. 2010). The bound chromatids are anchored to a complex containing SYCP2 and SYCP3 via a direct or indirect interaction with cohesin (Garcia-Cruz et al. 2010).
Where:
  Meiotic Cohesin complex = complex of STAG3, SMC1A, STAG1, SMC3, Rec8, STAG2, RAD21, SMC1B
  Axial-Lateral Element of Synaptonemal Complex = complex of SYCP2, SYCP3, Meiotic Cohesin complex
References, PMID: 20634189, 15125634
Leads to: step 2

Step 2. Formation of the telomere bouquet
Inputs: SUN1 [nuclear envelope] + SYNE2 [nuclear envelope] + SYNE1 [nuclear envelope] + SUN2 [nuclear envelope] + LMNB1(2-586) [nuclear envelope] + Axial-Lateral Element of Synaptonemal Complex [nucleoplasm] + Extended And Processed Telomere End and Associated DNA Binding and Packaging Protein Complex Folded Into Higher Order Structure [nucleoplasm] + LMNA-2 [nuclear envelope]
Outputs: Telomere Bouquet [nuclear envelope]
As sections of the axial elements form, the telomeres migrate to one site on the inner nuclear membrane to form the telomere bouquet (Scherthan et al. 1996). A current model shows the synaptonemal complex interacting with SUN1 and SUN2, which span the inner membrane and bind Nesprin-1 and Nesprin-2, which span the outer membrane and bind cytoplasmic actin. Lamin-B1 and Lamin-C2 are located adjacent to the attachment plate on the inner membrane.
Where:
  Extended And Processed Telomere End and Associated DNA Binding and Packaging Protein Complex Folded Into Higher Order Structure = complex of 3 Shelterin complex, Extended And Processed Telomere End Folded Into Higher Order Structure, POT1, Nucleosome (H3.1t)
  Shelterin complex = complex of TINF2, ACD, TERF1 homodimer, POT1, 2 TERF2IP, TERF2 homodimer
  TERF1 homodimer = complex of 2 TERF1
  TERF2 homodimer = complex of 2 TERF2
  Extended And Processed Telomere End Folded Into Higher Order Structure = complex of NNNNNNNNNNNTTAGGGTTATTAGGGTTATTAGGGTTA - 3' (in human), ligated C-strand Okazaki fragment
  Nucleosome (H3.1t) = complex of 2 HIST1H4 (H4C1), 2 Histone H2B, 2 HIST3H3 (H3-4), 2 Histone H2A
  Histone H2B = any of HIST1H2BK, HIST3H2BB, HIST1H2BA (H2BC1), HIST1H2BC (H2BC4), HIST1H2BD (H2BC5), HIST1H2BL, HIST1H2BN, HIST1H2BM, HIST1H2BB (H2BC3), HIST1H2BH (H2BC9), HIST1H2BO, HIST2H2BE, HIST1H2BJ, H2BFS (H2BC12L)
  Histone H2A = any of Histone H2A-Bbd (H2AB1), HIST1H2AB (H2AC4), HIST1H2AJ, HIST1H2AD (H2AC7), HIST1H2AC (H2AC6), HIST2H2AA3, HIST2H2AC, H2AFJ (H2AJ), H2AFV (H2AZ2), H2AFX (H2AX)
  Telomere Bouquet = complex of SUN1, SYNE2, SYNE1, SUN2, LMNB1(2-586), Axial-Lateral Element of Synaptonemal Complex, Extended And Processed Telomere End and Associated DNA Binding and Packaging Protein Complex Folded Into Higher Order Structure, LMNA-2
References, PMID: 8794855
Leads to: step 3, step 6

Step 3. BRCA1 is recruited to unsynapsed regions
Inputs: Unsynapsed chromatin + BRCA1
Outputs: Synaptonemal Complex:BRCA1
Location: nucleoplasm
Unsynapsed regions of chromosomes are silenced during pachytene phase by a process called Meiotic Silencing of Unsynapsed Chromatin (MSUC) and, in the case of the X and Y chromosomes, Meiotic Sex Chromosome Inactivation (MSCI). Unsynapsed meiotic chromatin recruits BRCA1 (Scully et al. 1997, Garcia-Cruz et al. 2009). In mouse, the recruitment requires SYCP3 of axial elements of the synaptonemal complex, which may remain exposed in unsynapsed regions.
Where:
  Unsynapsed chromatin = complex of DNA, H2AFX-Nucleosome, Axial-Lateral Element of Synaptonemal Complex
  H2AFX-Nucleosome = complex of 2 HIST1H4 (H4C1), 2 Histone H2B, 2 H2AFX (H2AX), 2 HIST3H3 (H3-4)
  Synaptonemal Complex:BRCA1 = complex of Unsynapsed chromatin, BRCA1
References, PMID: 19146767, 9008167
Follows, from another pathway: SPO11 hydrolyzes DNA forming double-strand breaks (in Meiotic recombination)
Leads to: step 4

Step 4. ATR Kinase is recruited to unsynapsed regions
Inputs: ATR + Synaptonemal Complex:BRCA1
Outputs: Synaptonemal Complex:BRCA1:ATR
Location: nucleoplasm
Unsynapsed regions of chromosomes accumulate BRCA1, the kinase ATR, and the phosphorylated histone gammaH2AX. In mouse the recruitment of ATR depends on BRCA1.
Where:
  Synaptonemal Complex:BRCA1:ATR = complex of ATR, Synaptonemal Complex:BRCA1
References, PMID: 19146767
Leads to: step 5

Step 5. ATR phosphorylates Histone H2A.X at unsynapsed regions
Inputs: Unsynapsed chromatin + ATP
Outputs: ADP + Unsynapsed chromatin with gamma-H2A.x
Location: nucleoplasm
Enzyme or catalyst: Synaptonemal Complex:BRCA1:ATR, protein serine/threonine kinase activity (active unit: ATR) (EC 2.7.11.-)
The ATR kinase phosphorylates histone H2A.X at serine 139 (Ward and Chen 2001, Garcia-Cruz et al. 2009).
Where:
  Unsynapsed chromatin with gamma-H2A.x = complex of DNA, p-S139-H2AFX-Nucleosome, Axial-Lateral Element of Synaptonemal Complex
  p-S139-H2AFX-Nucleosome = complex of 2 HIST1H4 (H4C1), 2 Histone H2B, 2 H2a/x (H2AX) {O-phospho-L-serine at 140}, 2 HIST3H3 (H3-4)
References, PMID: 11673449, 19146767

Step 6. Synapsis
Inputs: UBE2I + SYCE3 + SYCE1 + HSPA2 + DIDO1-1 + SYCP1 + FKBP6 + SYCE2 + TEX12 + Axial-Lateral Element of Synaptonemal Complex
Outputs: Synaptonemal Complex
Location: nucleoplasm
Initiation of recombination precedes and is required for synapsis (Roig et al. 2004). The synaptonemal complex forms when transverse filaments of SYCP1 link axial/lateral elements of sister chromatids to a central element comprising SYCE1, SYCE2, and other proteins (Tarsounas et al. 1997). The order of assembly is unknown.
Where:
  Synaptonemal Complex = complex of Central Element of Synaptonemal Complex, UBE2I, HSPA2, DIDO1-1, FKBP6, Axial-Lateral Element of Synaptonemal Complex, Transverse Filament of Synaptonemal Complex
  Central Element of Synaptonemal Complex = complex of SYCE3, SYCE1, SYCE2, TEX12
  Transverse Filament of Synaptonemal Complex = complex of 2 SYCP1
References, PMID: 15235794, 9285814
Follows, from another pathway: SPO11 hydrolyzes DNA forming double-strand breaks (in Meiotic recombination)

Genes (59): ACD, ATR, BRCA1, DIDO1, FKBP6, H2AB1, H2AC14, H2AC18, H2AC20, H2AC4, H2AC6, H2AC7, H2AJ, H2AX, H2AZ2, H2BC1, H2BC11, H2BC12, H2BC12L, H2BC13, H2BC14, H2BC15, H2BC17, H2BC21, H2BC26, H2BC3, H2BC4, H2BC5, H2BC9, H3-4, H4C1, HSPA2, LMNA, LMNB1, POT1, RAD21, REC8, SMC1A, SMC1B, SMC3, STAG1, STAG2, STAG3, SUN1, SUN2, SYCE1, SYCE2, SYCE3, SYCP1, SYCP2, SYCP3, SYNE1, SYNE2, TERF1, TERF2, TERF2IP, TEX12, TINF2, UBE2I